Tubocurarine
Mustela putorius furo, Comparative Toxicogenomics Database, MeSH D014403

Interactions in context:
- Tubocurarine results in decreased activity of [CHRNA4 protein alternative form binds to CHRNB2 protein alternative form] (PMID 16569710)
- Tubocurarine results in decreased activity of [CHRNA4 protein binds to CHRNB2 protein] (PMID 16569710)
- Tubocurarine binds to and results in decreased activity of HTR3A protein (PMID 10884508)
